L-Histidinol phosphate
KEGG compound C01100

Properties
* Formula: C6H12N3O4P
* Exact mass: 221.0565
* Mol weight: 221.15

Reactions
* L-Histidinol phosphate + H2O <=> L-Histidinol + Orthophosphate (R03013, EC 3.1.3.15)
* L-Histidinol phosphate + 2-Oxoglutarate <=> 3-(Imidazol-4-yl)-2-oxopropyl phosphate + L-Glutamate (R03243, EC 2.6.1.9)

Pathways
* Histidine metabolism (map00340)
* Metabolic pathways (map01100)
* Biosynthesis of secondary metabolites (map01110)
* Biosynthesis of amino acids (map01230)

Modules
* Histidine biosynthesis, PRPP => histidine (M00026)

Cross-references
* CAS: 25679-93-0
* PubChem: 4334
* KNApSAcK: C00007480
* PDB-CCD: HSA[PDBj]
* NIKKAJI: J540.521A
